L-methionine biosynthesis via salvage pathway in Bacillus mycoides (strain KBAB4) (Bacillus weihenstephanensis)

Class: Amino-acid biosynthesis

Sub-pathway: S-methyl-5-thio-alpha-D-ribose 1-phosphate from S-methyl-5'-thioadenosine (hydrolase route)
Step 1 of 2: 5'-methylthioadenosine/S-adenosylhomocysteine nucleosidase, gene mtnN (BcerKBAB4_4221), UniProt A9VHZ5, EC 3.2.2.9
  S-adenosyl-L-homocysteine + H2O = S-(5-deoxy-D-ribos-5-yl)-L-homocysteine + adenine [RHEA:17805]
  S-methyl-5'-thioadenosine + H2O = 5-(methylsulfanyl)-D-ribose + adenine [RHEA:13617]
  5'-deoxyadenosine + H2O => 5-deoxy-D-ribose + adenine [RHEA:29859]
  Evidence for the pathway: by sequence model
Step 2 of 2: Methylthioribose kinase, gene mtnK (BcerKBAB4_3862), UniProt A9VFD6, EC 2.7.1.100
  5-(methylsulfanyl)-D-ribose + ATP = 5-(methylsulfanyl)-alpha-D-ribose 1-phosphate + ADP + H(+) [RHEA:22312]
  Function: Catalyzes the phosphorylation of methylthioribose into methylthioribose-1-phosphate.
  Evidence for the pathway: by sequence model

Sub-pathway: L-methionine from S-methyl-5-thio-alpha-D-ribose 1-phosphate
Step 1 of 6: Methylthioribose-1-phosphate isomerase, gene mtnA (BcerKBAB4_3861), UniProt A9VFD5, EC 5.3.1.23
  5-(methylsulfanyl)-alpha-D-ribose 1-phosphate = 5-(methylsulfanyl)-D-ribulose 1-phosphate [RHEA:19989]
  Evidence for the pathway: by sequence model
Step 2 of 6: Methylthioribulose-1-phosphate dehydratase, gene mtnB (BcerKBAB4_3867), UniProt A9VFE1, EC 4.2.1.109
  5-(methylsulfanyl)-D-ribulose 1-phosphate = 5-methylsulfanyl-2,3-dioxopentyl phosphate + H2O [RHEA:15549]
  Cofactors: Zn(2+)
  Evidence for the pathway: by sequence model
Step 3 of 6: 2,3-diketo-5-methylthiopentyl-1-phosphate enolase, gene mtnW (BcerKBAB4_3865), UniProt A9VFD9, EC 5.3.2.5
  5-methylsulfanyl-2,3-dioxopentyl phosphate = 2-hydroxy-5-methylsulfanyl-3-oxopent-1-enyl phosphate [RHEA:18769]
  Cofactors: Mg(2+)
  Function: Catalyzes the enolization of 2,3-diketo-5-methylthiopentyl-1-phosphate (DK-MTP-1-P) into 2-hydroxy-3-keto-5-methylthiopentenyl-1-phosphate (HK-MTPenyl-1-P).
  Evidence for the pathway: by sequence model
Step 4 of 6: 2-hydroxy-3-keto-5-methylthiopentenyl-1-phosphate phosphatase, gene mtnX (BcerKBAB4_3866), UniProt A9VFE0, EC 3.1.3.87
  2-hydroxy-5-methylsulfanyl-3-oxopent-1-enyl phosphate + H2O = 1,2-dihydroxy-5-(methylsulfanyl)pent-1-en-3-one + phosphate [RHEA:14481]
  Function: Dephosphorylates 2-hydroxy-3-keto-5-methylthiopentenyl-1-phosphate (HK-MTPenyl-1-P) yielding 1,2-dihydroxy-3-keto-5-methylthiopentene (DHK-MTPene).
  Evidence for the pathway: by sequence model
Step 5 of 6: Acireductone dioxygenase, gene mtnD (BcerKBAB4_3868), UniProt A9VFE2, EC 1.13.11.54, 1.13.11.53
  1,2-dihydroxy-5-(methylsulfanyl)pent-1-en-3-one + O2 = 3-(methylsulfanyl)propanoate + CO + formate + 2 H(+) [RHEA:14161]
  1,2-dihydroxy-5-(methylsulfanyl)pent-1-en-3-one + O2 = 4-methylsulfanyl-2-oxobutanoate + formate + 2 H(+) [RHEA:24504]
  Cofactors: Fe(2+), Ni(2+)
  Evidence for the pathway: by sequence model
